Sodium
Homo sapiens, Comparative Toxicogenomics Database, MeSH D012964

Sodium binds to protein:
- CP (PMID 17242517)

Sodium results in decreased activity of protein:
- KLK1 (PMID 15558947)

Sodium deficiency results in increased activity of protein:
- REN (PMID 11299228)

Interactions in context:
- AGT protein results in decreased abundance of Sodium (PMID 12869368)
- Sodium affects the reaction [[kallidin, des-Arg(10)- results in increased activity of BDKRB1 protein] which results in increased abundance of Calcium] (PMID 15703175)
- CACNA1E protein results in increased transport of Sodium (PMID 10669483)
- [ivacaftor results in increased activity of CFTR protein mutant form] which affects the transport of Sodium (PMID 19846789)
- [CXCL9 protein results in increased activity of Reactive Oxygen Species] which results in decreased transport of Sodium (PMID 12517959)
- CYP11B2 protein polymorphism affects the susceptibility to Sodium (PMID 12624609)
- [EGR1 protein results in increased chemical synthesis of and results in increased activity of Reactive Oxygen Species] which results in decreased transport of Sodium (PMID 12517959)
- GH1 protein results in increased abundance of Sodium (PMID 17311540, 17324600)
- HIF1A protein results in increased secretion of Sodium (PMID 22349312)
- Sodium inhibits the reaction [[Tetradecanoylphorbol Acetate co-treated with aluminum sulfate] results in increased secretion of IL1B protein] (PMID 24158569)
- Sodium inhibits the reaction [[Tetradecanoylphorbol Acetate co-treated with nickel chloride] results in increased secretion of IL1B protein] (PMID 24158569)
- Sodium deficiency inhibits the reaction [Digoxin results in decreased expression of KCNH2 protein] (PMID 19139152)
- Sodium affects the reaction [Hydrochlorothiazide results in increased activity of REN protein] (PMID 1930859)
- 2,3,5,6-tetrafluoro-4-methylbenzyl (Z)-(1RS)-cis-3-(2-chloro-3,3,3-trifluoroprop-1-enyl)-2,2-dimethylcyclopropanecarboxylate inhibits the reaction [[SCN3A protein co-treated with SCN2B protein co-treated with SCN1B protein] results in increased transport of Sodium] (PMID 19026681)
- [SCN3A protein co-treated with SCN2B protein co-treated with SCN1B protein] results in increased transport of Sodium (PMID 19026681)
- Amiloride inhibits the reaction [[SCNN1A protein binds to SCNN1B protein binds to SCNN1G protein] which results in increased transport of Sodium] (PMID 18665318)
- [SCNN1A protein binds to SCNN1B protein binds to SCNN1G protein binds to SCNN1D protein] which results in increased transport of Sodium (PMID 19359370)
- [SCNN1A protein binds to SCNN1B protein binds to SCNN1G protein] which affects the transport of Sodium (PMID 18398334)
- [SCNN1A protein binds to SCNN1B protein binds to SCNN1G protein] which results in increased transport of Sodium (PMID 18665318)
- [SCNN1A protein binds to SCNN1B protein mutant form binds to SCNN1G protein] which results in increased transport of Sodium (PMID 18398334)
- SCT protein results in decreased transport of Sodium (PMID 4719217)
- bisphenol A inhibits the reaction [[Sodium co-treated with SLC10A1 protein] results in increased uptake of Taurocholic Acid] (PMID 27989701)
- bisphenol F inhibits the reaction [[Sodium co-treated with SLC10A1 protein] results in increased uptake of Taurocholic Acid] (PMID 27989701)
- [Sodium co-treated with SLC10A1 protein] results in increased uptake of Taurocholic Acid (PMID 27989701)
- Sodium deficiency inhibits the reaction [SLC10A1 protein results in increased import of Taurocholic Acid] (PMID 25862123, 27450509)
- Sodium deficiency inhibits the reaction [SLC10A1 protein results in increased uptake of Chenodeoxycholic Acid] (PMID 34079822)
- Sodium deficiency inhibits the reaction [SLC10A1 protein results in increased uptake of Cholic Acid] (PMID 34079822)
- Sodium deficiency inhibits the reaction [SLC10A1 protein results in increased uptake of cholylsarcosine] (PMID 34079822)
- Sodium deficiency inhibits the reaction [SLC10A1 protein results in increased uptake of Dehydroepiandrosterone Sulfate] (PMID 34079822)
- Sodium deficiency inhibits the reaction [SLC10A1 protein results in increased uptake of Deoxycholic Acid] (PMID 34079822)
- Sodium deficiency inhibits the reaction [SLC10A1 protein results in increased uptake of estrone sulfate] (PMID 34079822)
- Sodium deficiency inhibits the reaction [SLC10A1 protein results in increased uptake of Glycochenodeoxycholic Acid] (PMID 34079822)
- Sodium deficiency inhibits the reaction [SLC10A1 protein results in increased uptake of Glycocholic Acid] (PMID 34079822)
- Sodium deficiency inhibits the reaction [SLC10A1 protein results in increased uptake of Glycodeoxycholic Acid] (PMID 34079822)
- Sodium deficiency inhibits the reaction [SLC10A1 protein results in increased uptake of glycoursodeoxycholic acid] (PMID 34079822)
- Sodium deficiency inhibits the reaction [SLC10A1 protein results in increased uptake of pregnenolone sulfate] (PMID 34079822)
- Sodium deficiency inhibits the reaction [SLC10A1 protein results in increased uptake of Taurochenodeoxycholic Acid] (PMID 34079822)
- Sodium deficiency inhibits the reaction [SLC10A1 protein results in increased uptake of Taurocholic Acid] (PMID 34079822)
- Sodium deficiency inhibits the reaction [SLC10A1 protein results in increased uptake of Taurodeoxycholic Acid] (PMID 34079822)
- Sodium deficiency inhibits the reaction [SLC10A1 protein results in increased uptake of Taurolithocholic Acid] (PMID 34079822)
- Sodium deficiency inhibits the reaction [SLC10A1 protein results in increased uptake of Ursodeoxycholic Acid] (PMID 34079822)
- Sodium deficiency inhibits the reaction [SLC10A1 protein results in increased uptake of ursodoxicoltaurine] (PMID 34079822)
- tetrabromobisphenol A inhibits the reaction [[Sodium co-treated with SLC10A1 protein] results in increased uptake of Taurocholic Acid] (PMID 27989701)
- Sodium deficiency inhibits the reaction [SLC10A2 protein results in increased uptake of Chenodeoxycholic Acid] (PMID 34079822)
- Sodium deficiency inhibits the reaction [SLC10A2 protein results in increased uptake of Cholic Acid] (PMID 34079822)
- Sodium deficiency inhibits the reaction [SLC10A2 protein results in increased uptake of cholylsarcosine] (PMID 34079822)
- Sodium deficiency inhibits the reaction [SLC10A2 protein results in increased uptake of Deoxycholic Acid] (PMID 34079822)
- Sodium deficiency inhibits the reaction [SLC10A2 protein results in increased uptake of Glycochenodeoxycholic Acid] (PMID 34079822)
- Sodium deficiency inhibits the reaction [SLC10A2 protein results in increased uptake of Glycocholic Acid] (PMID 34079822)
- Sodium deficiency inhibits the reaction [SLC10A2 protein results in increased uptake of Glycodeoxycholic Acid] (PMID 34079822)
- Sodium deficiency inhibits the reaction [SLC10A2 protein results in increased uptake of glycoursodeoxycholic acid] (PMID 34079822)
- Sodium deficiency inhibits the reaction [SLC10A2 protein results in increased uptake of Taurochenodeoxycholic Acid] (PMID 34079822)
- Sodium deficiency inhibits the reaction [SLC10A2 protein results in increased uptake of Taurocholic Acid] (PMID 34079822)
- Sodium deficiency inhibits the reaction [SLC10A2 protein results in increased uptake of Taurodeoxycholic Acid] (PMID 34079822)
- Sodium deficiency inhibits the reaction [SLC10A2 protein results in increased uptake of Taurolithocholic Acid] (PMID 34079822)
- Sodium deficiency inhibits the reaction [SLC10A2 protein results in increased uptake of ursodoxicoltaurine] (PMID 34079822)
- Sodium deficiency inhibits the reaction [SLC10A6 protein results in increased uptake of Dehydroepiandrosterone Sulfate] (PMID 34079822)
- Sodium deficiency inhibits the reaction [SLC10A6 protein results in increased uptake of estrone sulfate] (PMID 34079822)
- Sodium deficiency inhibits the reaction [SLC10A6 protein results in increased uptake of pregnenolone sulfate] (PMID 34079822)
- Sodium deficiency inhibits the reaction [SLC10A6 protein results in increased uptake of Taurolithocholic Acid] (PMID 34079822)
- Sodium promotes the reaction [SLC10A6 protein results in increased uptake of estrone sulfate] (PMID 30186172)
- SLC17A7 protein results in increased transport of [Sodium co-treated with Phosphates] (PMID 10962014)
- Sodium promotes the reaction [SLC20A1 protein results in increased uptake of Phosphates] (PMID 17494632)
- Sodium promotes the reaction [SLC20A2 protein results in increased uptake of Phosphates] (PMID 17494632)
- Sodium affects the reaction [SLC28A1 protein results in increased uptake of Azacitidine] (PMID 19139132)
- Sodium affects the reaction [SLC28A1 protein results in increased uptake of Uridine] (PMID 9124315)
- SLC28A2 protein results in increased transport of Sodium (PMID 10087507)
- SLC34A3 protein affects the transport of [Phosphates co-treated with Sodium] (PMID 16358215)
- SLC4A1 protein polymorphism affects the transport of Sodium (PMID 16227998)
- SLC4A4 protein results in increased transport of Sodium (PMID 18614622)
- Galactose inhibits the reaction [[Sodium co-treated with SLC5A1 protein] results in increased uptake of methylglucoside] (PMID 16300400)
- Glucose inhibits the reaction [[Sodium co-treated with SLC5A1 protein] results in increased uptake of methylglucoside] (PMID 16300400)
- Phlorhizin inhibits the reaction [[Sodium co-treated with SLC5A1 protein] results in increased uptake of methylglucoside] (PMID 16300400)
- [Sodium co-treated with SLC5A1 protein] results in increased uptake of methylglucoside (PMID 16300400)
- Sodium affects the reaction [SLC5A6 results in increased transport of Biotin] (PMID 10329687)
- Sodium affects the reaction [SLC5A6 results in increased transport of Pantothenic Acid] (PMID 10329687)
- Sodium affects the reaction [SLC5A6 results in increased transport of Thioctic Acid] (PMID 10329687)
- Sodium promotes the reaction [SLC5A6 protein results in increased transport of Biotin] (PMID 15561972)
- SLC5A8 protein results in increased transport of [Butyrates co-treated with Sodium] (PMID 15090606)
- SLC5A8 protein results in increased transport of [Carboxylic Acids co-treated with Sodium] (PMID 15090606)
- SLC5A8 protein results in increased transport of [Fatty Acids, Volatile co-treated with Sodium] (PMID 15090606)
- SLC5A8 protein results in increased transport of [Lactic Acid co-treated with Sodium] (PMID 15090606)
- SLC5A8 protein results in increased transport of [Nicotinic Acids co-treated with Sodium] (PMID 15090606)
- SLC5A8 protein results in increased transport of [Propionates co-treated with Sodium] (PMID 15090606)
- SLC5A8 protein results in increased transport of [Valerates co-treated with Sodium] (PMID 15090606)
- Sodium promotes the reaction [SLC8A1 protein results in increased uptake of Nickel] (PMID 10329968)
- Phloretin inhibits the reaction [SLC9A1 protein alternative form affects the transport of [Sodium co-treated with Lithium]] (PMID 12765964)
- SLC9A1 protein affects the transport of Sodium (PMID 12562776)
- SLC9A1 protein alternative form affects the transport of [Sodium co-treated with Lithium] (PMID 12765964)
- SLC9A7 protein affects the transport of [Sodium co-treated with Protons] (PMID 11279194)
- SLC9A7 protein results in increased uptake of Sodium (PMID 11279194)
- SLC9B2 protein affects the transport of [Sodium co-treated with Lithium] (PMID 18000046)
- SOD2 protein results in increased abundance of Sodium (PMID 19917352)
- capsazepine inhibits the reaction [Sodium affects the reaction [TRPV1 protein results in increased abundance of Calcium]] (PMID 18230619)
- iodoresiniferatoxin inhibits the reaction [Sodium affects the reaction [TRPV1 protein results in increased abundance of Calcium]] (PMID 18230619)
- Ruthenium Red inhibits the reaction [Sodium affects the reaction [TRPV1 protein results in increased abundance of Calcium]] (PMID 18230619)
- Sodium affects the reaction [TRPV1 protein results in increased abundance of Calcium] (PMID 18230619)
- TRPV4 gene polymorphism affects the abundance of Sodium (PMID 19666518)

Effects on cell and tissue processes:
- Lithium inhibits the reaction [[Monensin results in increased abundance of Sodium] which results in increased apoptotic process], in Olfactory Mucosa, Neural Stem Cells (PMID 20799912)
- [Monensin results in increased abundance of Sodium] which results in increased apoptotic process, in Olfactory Mucosa, Neural Stem Cells (PMID 20799912)
- Sodium results in increased carnitine transmembrane transport, in Placenta, Cell Line, Tumor (PMID 30735677)
- Sodium results in increased carnitine transmembrane transport, in Placenta, Microvilli, Cell Membrane (PMID 30735677)
- [4-amylcinnamoylanthranilic acid co-treated with 2,3-dimethylsuccinic acid] inhibits the reaction [[Sodium results in increased dicarboxylic acid transport] which results in increased uptake of diglycolic acid], in Kidney Tubules, Proximal, Cells, Cultured (PMID 36087010)
- 4-amylcinnamoylanthranilic acid inhibits the reaction [[Sodium results in increased dicarboxylic acid transport] which results in increased uptake of diglycolic acid], in Kidney Tubules, Proximal, Cells, Cultured (PMID 36087010)
- SLC13A2 inhibits the reaction [[Sodium results in increased dicarboxylic acid transport] which results in increased uptake of diglycolic acid], in Kidney Tubules, Proximal, Cells, Cultured (PMID 36087010)
- Sodium results in decreased embryonic placenta development, in Placenta (PMID 33603097)
- Sodium deficiency inhibits the reaction [[sodium arsenite results in increased L-ascorbic acid transmembrane transport] which results in increased import of Ascorbic Acid], in U937 Cells (PMID 31647942)
- [Phosphates co-treated with Sodium] results in decreased lithium ion transport, in Erythrocytes (PMID 12672655)
- Phloretin inhibits the reaction [Sodium results in increased phosphate ion transmembrane transport], in Erythrocytes (PMID 12672655)
- Sodium promotes the reaction [Lithium results in increased phosphate ion transmembrane transport], in Erythrocytes (PMID 12672655)
- Sodium promotes the reaction [SLC20A1 protein results in increased phosphate ion transmembrane transport], in Oocytes (PMID 17494632)
- Sodium promotes the reaction [SLC20A2 protein results in increased phosphate ion transmembrane transport], in Oocytes (PMID 17494632)
- Sodium results in increased phosphate ion transmembrane transport, in Erythrocytes (PMID 12672655)
- [Calcium deficiency co-treated with Sodium deficiency] inhibits the reaction [palytoxin results in decreased positive regulation of mitochondrial membrane potential], in Skin, Keratinocytes, Cell Line, Transformed (PMID 25066017)
- Sodium deficiency inhibits the reaction [Silver Nitrate results in increased positive regulation of necrotic cell death], in A549 Cells (PMID 32367270)
- Sodium inhibits the reaction [acetyl phosphate results in increased positive regulation of sequestering of calcium ion], in Blood Platelets, Intracellular Membranes (PMID 7673132)
- Sodium affects regulation of blood pressure, in Cardiovascular System (PMID 26090776)
- Sodium deficiency inhibits the reaction [AGT results in increased regulation of blood pressure], in Cardiovascular System (PMID 3028957)
- Sodium deficiency promotes the reaction [Enalapril inhibits the reaction [AGT results in increased regulation of blood pressure]], in Cardiovascular System (PMID 3028957)
- Sodium deficiency promotes the reaction [Hydrochlorothiazide results in decreased regulation of blood pressure], in Cardiovascular System (PMID 1930859)
- Sodium results in increased regulation of blood pressure, in Cardiovascular System (PMID 12500104)
- Sodium affects regulation of intestinal D-glucose absorption, in Jejunum (PMID 514092)
- Sodium deficiency results in decreased renal sodium excretion, in Urinary Tract (PMID 11299228)
- [Cholecalciferol affects sodium ion homeostasis] which results in increased abundance of Sodium, in Serum (PMID 21179201)
- [4-amylcinnamoylanthranilic acid co-treated with 2,3-dimethylsuccinic acid] inhibits the reaction [[Sodium results in increased succinate import across plasma membrane] which results in increased uptake of Succinic Acid], in Kidney Tubules, Proximal, Cells, Cultured (PMID 36087010)
- 4-amylcinnamoylanthranilic acid inhibits the reaction [[Sodium results in increased succinate import across plasma membrane] which results in increased uptake of Succinic Acid], in Kidney Tubules, Proximal, Cells, Cultured (PMID 36087010)
- SLC13A2 affects the reaction [[Sodium results in increased succinate import across plasma membrane] which results in increased uptake of Succinic Acid], in Kidney Tubules, Proximal, Cells, Cultured (PMID 36087010)
